# MATK

Organism: Rattus norvegicus
Source: iPTMnet
Note: the organism is that of the substrates

Substrates (phosphorylation sites) (1):
- Lyn (LYN proto-oncogene, Src family tyrosine kinase): Y508 (UniProt); PMID 22673903
